# FABP4
Type: protein
Organism: Homo sapiens
Identifier: P15090
Protein name: Fatty acid-binding protein, adipocyte

Curated causal relations that act on it:
PPARG (Peroxisome proliferator-activated receptor gamma) up-regulates FABP4 by transcriptional regulation (indirect).
  Evidence (PMID 8943212; Rattus norvegicus): We report that insulin and a ppargamma ligand (thiazolidinedione (tzd)) stimulate in a synergistic manner the expression of an adipocyte-specific gene (ap2) in rat adipocytes and 3t3-l1 cells

PPARG (Peroxisome proliferator-activated receptor gamma) increases the expression of FABP4 by transcriptional regulation (indirect).
  Evidence (PMID 8943212; Homo sapiens, ovary): We report that insulin and a ppargamma ligand (thiazolidinedione (tzd)) stimulate in a synergistic manner the expression of an adipocyte-specific gene (ap2) in rat adipocytes and 3t3-l1 cells

INSR (Insulin receptor) acts, with unknown effect, on FABP4 by phosphorylation at Tyr20 (SSENFDDyMKEVGVG).
  Evidence (PMID 1648089; in vitro): Adipocyte lipid-binding protein is phosphorylated on tyrosine 19 in an insulin-stimulated fashion by the insulin receptor